Pathway: GMP biosynthesis
Organism: Latilactobacillus sakei subsp. sakei (strain 23K) (Lactobacillus sakei subsp. sakei)

Class: Purine metabolism

Sub-pathway: GMP from XMP (L-Gln route)
Step 1 of 1: GMP synthase [glutamine-hydrolyzing], gene guaA (LCA_0139), UniProt Q38ZE1, EC 6.3.5.2
  XMP + L-glutamine + ATP + H2O = GMP + L-glutamate + AMP + diphosphate + 2 H(+) [RHEA:11680]
  Function: Catalyzes the synthesis of GMP from XMP.
  Evidence for the pathway: by sequence model
